RHEA:59908: hexanal + NADP(+) + H2O = hexanoate + NADPH + 2 H(+)

Left side:
- hexanal: CHEBI:88528; formula C6H12O, charge 0; SMILES CCCCCC=O
- NADP(+) [NADP(3−)]: CHEBI:58349; formula C21H25N7O17P3, charge -3; SMILES NC(=O)c1ccc[n+]([C@@H]2O[C@H](COP(=O)([O-])OP(=O)([O-])OC[C@H]3O[C@@H](n4cnc5c(N)ncnc54)[C@H](OP(=O)([O-])[O-])[C@@H]3O)[C@@H](O)[C@H]2O)c1
- H2O [water]: CHEBI:15377; formula H2O, charge 0; SMILES O
Right side:
- hexanoate: CHEBI:17120; formula C6H11O2, charge -1; SMILES CCCCCC(=O)[O-]
- NADPH [NADPH(4−)]: CHEBI:57783; formula C21H26N7O17P3, charge -4; SMILES NC(=O)C1=CN([C@@H]2O[C@H](COP(=O)([O-])OP(=O)([O-])OC[C@H]3O[C@@H](n4cnc5c(N)ncnc54)[C@H](OP(=O)([O-])[O-])[C@@H]3O)[C@@H](O)[C@H]2O)C=CC1
- 2 x H(+) [hydron]: CHEBI:15378; formula H, charge 1; SMILES [H+]
Reaction SMILES (left to right): [H]C(=O)CCCCC.NC(=O)C1=CC=C[N+]([C@@H]2O[C@H](COP(=O)([O-])OP(=O)([O-])OC[C@H]3O[C@@H](N4C=NC5=C4N=CN=C5N)[C@H](OP(=O)([O-])[O-])[C@@H]3O)[C@@H](O)[C@H]2O)=C1.[H]O[H]>>CCCCCC(=O)[O-].NC(=O)C1=CN([C@@H]2O[C@H](COP(=O)([O-])OP(=O)([O-])OC[C@H]3O[C@@H](N4C=NC5=C4N=CN=C5N)[C@H](OP(=O)([O-])[O-])[C@@H]3O)[C@@H](O)[C@H]2O)C=CC1.[H+].[H+]
Status: approved, chemically balanced.
Gene Ontology function: GO:0033721 aldehyde dehydrogenase (NADP+) activity
Specific form of: a medium-chain fatty aldehyde + NADP(+) + H2O = a medium-chain fatty acid + NADPH + 2 H(+) (RHEA:80815)

Enzymes curated in Swiss-Prot (9 proteins, 5 organisms):
- Homo sapiens (Human): ALDH3A1, Aldehyde dehydrogenase 3A1 (P30838; physiological direction left-to-right; experimental; PMID:12943535); ALDH3B1, Aldehyde dehydrogenase family 3 member B1 (P43353; physiological direction left-to-right; experimental; PMID:17382292)
- Bos taurus (Bovine): ALDH3A1, Aldehyde dehydrogenase 3A1 (P30907; physiological direction left-to-right; by similarity); ALDH3B1, Aldehyde dehydrogenase family 3 member B1 (Q1JPA0; physiological direction left-to-right; by similarity)
- Canis lupus familiaris (Dog) (Canis familiaris): ALDH3A1, Aldehyde dehydrogenase 3A1 (A3RF36; physiological direction left-to-right; by similarity)
- Mus musculus (Mouse): Aldh3a1, Aldehyde dehydrogenase 3A1 (P47739; physiological direction left-to-right; by similarity); Aldh3b1, Aldehyde dehydrogenase family 3 member B1 (Q80VQ0; physiological direction left-to-right; by similarity)
- Rattus norvegicus (Rat): Aldh3a1, Aldehyde dehydrogenase 3A1 (P11883; physiological direction left-to-right; by similarity); Aldh3b1, Aldehyde dehydrogenase family 3 member B1 (Q5XI42; physiological direction left-to-right; by similarity)

Literature: PMID:17382292
